MNXR189688: B-ketoacyl synthetase (palmitate, n-C16:0)

Reaction: hexadecanoate + 7 CO2 + 14 NADP(+) + 8 CoA + 6 H2O = acetyl-CoA + 7 malonyl-CoA + 20 H(+) + 14 NADPH
Mass and charge balanced.
Compounds:
- hexadecanoate (MNXM108; chebi:7896), C16H31O2, charge -1, SMILES CCCCCCCCCCCCCCCC(=O)[O-]
- CO2 (MNXM13; chebi:16526), CO2, charge 0, SMILES O=C=O
- NADP(+) (MNXM5; chebi:58349), C21H25N7O17P3, charge -3, SMILES NC(=O)C1=CC=C[N+]([C@@H]2O[C@H](COP(=O)([O-])OP(=O)([O-])OC[C@H]3O[C@@H](N4C=NC5=C4N=CN=C5N)[C@H](OP(=O)([O-])[O-])[C@@H]3O)[C@@H](O)[C@H]2O)=C1
- CoA (MNXM727276; chebi:57287), C21H32N7O16P3S, charge -4, SMILES CC(C)(COP(=O)([O-])OP(=O)([O-])OC[C@H]1O[C@@H](N2C=NC3=C2N=CN=C3N)[C@H](O)[C@@H]1OP(=O)([O-])[O-])[C@@H](O)C(=O)NCCC(=O)NCCS
- H2O (WATER; mnx:WATER), H2O, charge 0, SMILES [H]O[H]
- acetyl-CoA (MNXM1104266; chebi:57288), C23H34N7O17P3S, charge -4, SMILES CC(=O)SCCNC(=O)CCNC(=O)[C@H](O)C(C)(C)COP(=O)([O-])OP(=O)([O-])OC[C@H]1O[C@@H](N2C=NC3=C2N=CN=C3N)[C@H](O)[C@@H]1OP(=O)([O-])[O-]
- malonyl-CoA (MNXM1106093; chebi:57384), C24H33N7O19P3S, charge -5, SMILES CC(C)(COP(=O)([O-])OP(=O)([O-])OC[C@H]1O[C@@H](N2C=NC3=C2N=CN=C3N)[C@H](O)[C@@H]1OP(=O)([O-])[O-])[C@@H](O)C(=O)NCCC(=O)NCCSC(=O)CC(=O)[O-]
- H(+) (MNXM1; mnx:PROTON), H, charge 1, SMILES [H+]
- NADPH (MNXM738702; chebi:57783), C21H26N7O17P3, charge -4, SMILES NC(=O)C1=CN([C@@H]2O[C@H](COP(=O)([O-])OP(=O)([O-])OC[C@H]3O[C@@H](N4C=NC5=C4N=CN=C5N)[C@H](OP(=O)([O-])[O-])[C@@H]3O)[C@@H](O)[C@H]2O)C=CC1
EC numbers: 2.3.1.41 (beta-ketoacyl-[acyl-carrier-protein] synthase I); 2.3.1.85 (fatty-acid synthase system)

The same reaction in each source database:
- BiGG KAS8 (B-ketoacyl synthetase (palmitate, n-C16:0)): 7 CO2 CO2 + 8 Coenzyme A + 6 H2O H2O + Hexadecanoate (n-C16:0) + 14 Nicotinamide adenine dinucleotide phosphate = Acetyl-CoA + 20 H+ + 7 Malonyl CoA C24H33N7O19P3S + 14 Nicotinamide adenine dinucleotide phosphate - reduced
- ModelSEED rxn05291 (b-ketoacyl synthetase (palmitate, n-C16:0); KAS8): 14 NADPH + Acetyl-CoA + 20 H+ + 7 Malonyl-CoA = 6 H2O + 14 NADP + 8 CoA + 7 CO2 + Palmitate
- VMH KAS8: 20 h + 14 Nicotinamide adenine dinucleotide phosphate - reduced + Acetyl-CoA + 7 Malonyl-CoA => 6 Water + 14 Nicotinamide adenine dinucleotide phosphate + 7 Carbon dioxide + 8 Coenzyme A + Hexadecanoate (n-C16:0)
